Source: MetaCyc pathway diagram

Processes:
1. 2 H+ + 2 a reduced ferredoxin [iron-sulfur] cluster + 3,8-divinyl chlorophyllide a => 2 an oxidized ferredoxin [iron-sulfur] cluster + chlorophyllide a
2. NADPH + 3,8-divinyl chlorophyllide a + H+ => NADP+ + chlorophyllide a
3. chlorophyllide a + H2O => 3-devinyl-3-(1-hydroxyethyl)chlorophyllide a
   catalysed by: BchF
4. 3-devinyl-3-(1-hydroxyethyl)chlorophyllide a + H2O + H+ + 2 a reduced ferredoxin [iron-sulfur] cluster + ATP => 3-deacetyl-3-(1-hydroxyethyl)bacteriochlorophyllide a + phosphate + 2 an oxidized ferredoxin [iron-sulfur] cluster + ADP
   catalysed by: chlorophyllide a reductase (BchY, BchX, BchZ); chlorophyllide a reductase (BchY, BchZ, BchX)
5. H+ + chlorophyllide a + ATP + 2 a reduced ferredoxin [iron-sulfur] cluster + H2O => 2 an oxidized ferredoxin [iron-sulfur] cluster + phosphate + ADP + 3-deacetyl-3-vinylbacteriochlorophyllide a
   catalysed by: chlorophyllide a reductase (BchY, BchX, BchZ)
6. 3-deacetyl-3-vinylbacteriochlorophyllide a + H2O => 3-deacetyl-3-(1-hydroxyethyl)bacteriochlorophyllide a
   catalysed by: BchF
7. NAD+ + 3-deacetyl-3-(1-hydroxyethyl)bacteriochlorophyllide a => bacteriochlorophyllide a + H+ + NADH
   catalysed by: BchC
8. NAD+ + 3-devinyl-3-(1-hydroxyethyl)chlorophyllide a => H+ + NADH + 3-acetyl-3-devinylchlorophyllide a
   catalysed by: BchC
9. ATP + H+ + 2 a reduced ferredoxin [iron-sulfur] cluster + 3-acetyl-3-devinylchlorophyllide a + H2O => bacteriochlorophyllide a + 2 an oxidized ferredoxin [iron-sulfur] cluster + phosphate + ADP
   catalysed by: chlorophyllide a reductase (BchY, BchZ, BchX); chlorophyllide a reductase (BchY, BchX, BchZ)
10. bacteriochlorophyllide a + GGPP + H+ => geranylgeranyl bacteriochlorophyllide a + diphosphate
   catalysed by: BchG [membrane]
11. NADPH + geranylgeranyl bacteriochlorophyllide a + H+ => NADP+ + phyta-2,10,14-trienyl bacteriochlorophyllide a
   catalysed by: BchP
12. H+ + phyta-2,10,14-trienyl bacteriochlorophyllide a + NADPH => phyta-2,14-dienyl bacteriochlorophyllide a + NADP+
   catalysed by: BchP
13. H+ + phyta-2,14-dienyl bacteriochlorophyllide a + NADPH => NADP+ + bacteriochlorophyll a
   catalysed by: BchP

The pathway described above is: bacteriochlorophyll a biosynthesis

Identifier: PWY-5526
